MNXR104860: Thiazole phosphate synthesis ribose 5 phosphate yeast specifc

Reaction: alpha-D-ribofuranose 5-phosphate + glycine + L-cysteine + O Acetyl L homoserine = CO2 + 4-aminobutanoate + pyruvate + acetate + NH4(+) + 4-methyl-5-(2-phosphooxyethyl)-thiazole + 3 H2O
Not balanced or not checked.

The same reaction in each source database:
- BiGG THZPSN2_SC (Thiazole phosphate synthesis ribose 5 phosphate yeast specifc): 4-Aminobutanoate + 4-Methyl-5-(2-phosphoethyl)-thiazole + Acetate + CO2 CO2 + 3 H2O H2O + Ammonium + Pyruvate = L-Cysteine + Glycine + H+ + Alpha-D-Ribose 5-phosphate + O Acetyl L homoserine C6H11NO4
